aranazole A, aranazole B, aranazole C, aranazole D biosynthetic gene cluster from Fischerella sp. PCC 9339 (MIBiG BGC0001884)

Organism: Fischerella sp. PCC 9339 (NCBI taxon 1174528)
Biosynthetic class: NRPS, Type I; PKS
Locus: BK010684.1
Annotation: completeness unknown, quality questionable.

Compounds
- aranazole A
- aranazole B
- aranazole C
- aranazole D

Assembly line
Module Unk01 on arzO (NRPS type1): adenylation selecting cysteine [Sequence-based prediction; Structure-based inference]

Genes, in cluster order
- arzA (DAB41903.1): ArzA - cytochrome P450. predicted role: biosynthetic, additional; domains p450
- arzB (DAB41904.1): ArzB - aKG/Fe(II) oxygenase
- arzC (DAB41905.1): ArzC - aKG/Fe(II) halogenase
- arzD (DAB41906.1): ArzD - aKG/Fe(II) halogenase
- arzE (DAB41907.1): ArzE - Rieske protein
- arzF (DAB41908.1): ArzF - aKG/Fe(II) halogenase
- arzG (DAB41909.1): ArzG - aKG/Fe(II) halogenase
- arzH (DAB41910.1): ArzH - cytochrome P450. predicted role: biosynthetic, additional; domains p450
- arzI (DAB41911.1): ArzI - aKG/Fe(II) halogenase
- arzJ (DAB41912.1): ArzJ - aKG/Fe(II) halogenase
- arzK (DAB41913.1): ArzK - O-methyltransferase. predicted role: biosynthetic, additional; domain order oMT
- arzL (DAB41914.1): ArzL - PKS (FAAL, ACP). predicted role: biosynthetic; domain order CAL_domain - PKS_PP
- arzM (DAB41915.1): ArzM - PKS (KS, AT, DH, MT, ER, KR, ACP). predicted role: biosynthetic; domain order PKS_KS(Hybrid-KS) - PKS_AT - PKS_DH2 - cMT - PKS_ER - PKS_KR - PKS_PP
- arzN (DAB41916.1): ArzN - PKS (KS, AT, OMT, KR, ACP). predicted role: biosynthetic; domain order PKS_KS(Hybrid-KS) - PKS_AT - oMT - PKS_KR - PKS_PP
- arzO (DAB41917.1): ArzO - NRPS (Cy, A, Ox, PCP). predicted role: biosynthetic; domain order Heterocyclization - AMP-binding - PCP
- arzP (DAB41918.1): ArzP - PKS (KS, AT, OMT, ACP, TE). predicted role: biosynthetic; domain order PKS_KS(Hybrid-KS) - PKS_AT - cMT - PKS_PP

References: PMID 30141631